Galactose metabolism in Caenorhabditis elegans

Class: Carbohydrate metabolism

Member: Probable galactose-1-phosphate uridylyltransferase, gene ZK1058.3, UniProt Q27536, EC 2.7.7.12
  alpha-D-galactose 1-phosphate + UDP-alpha-D-glucose = alpha-D-glucose 1-phosphate + UDP-alpha-D-galactose [RHEA:13989]
  Cofactors: Zn(2+)
Member: UDP-glucose 4-epimerase, gene gale-1, UniProt Q564Q1, EC 5.1.3.2, 5.1.3.7
  UDP-alpha-D-glucose = UDP-alpha-D-galactose [RHEA:22168] PMID:25298520
  UDP-N-acetyl-alpha-D-glucosamine = UDP-N-acetyl-alpha-D-galactosamine [RHEA:20517] PMID:25298520
  Cofactors: NAD(+)
  Function: Catalyzes two distinct but analogous reactions: the reversible epimerization of UDP-glucose to UDP-galactose and the reversible epimerization of UDP-N-acetylglucosamine to UDP-N-acetylgalactosamine. The reaction with UDP-Gal plays a critical role in the Leloir pathway of galactose catabolism in which galactose is converted to the glycolytic intermediate glucose 6-phosphate. It contributes to the catabolism of dietary galactose and enables the endogenous biosynthesis of both UDP-Gal and UDP-GalNAc when exogenous sources are limited. Both UDP-sugar interconversions are important for the synthesis of glycoproteins and glycolipids.
  Evidence for the pathway: experimental (PMID:25298520)
